Zinc transporter 5 (gene SLC30A5, UniProt Q8TAD4, HMDBP10922, locus 5q12.1); also called Solute carrier family 30 member 5, ZnT-5, ZnT-like transporter 1, hZTL1

Organism: Homo sapiens
Location: Golgi apparatus; Multi-pass membrane protein; trans-Golgi network membrane
General function: Involved in cation transmembrane transporter activity
Specific function: Functions as a zinc transporter. May be a transporter of zinc into beta cells in order to form insulin crystals. Partly regulates cellular zinc homeostasis. Required with ZNT7 for the activation of zinc-requiring enzymes, alkaline phosphatases (ALPs). Transports zinc into the lumens of the Golgi apparatus and vesicular compartments where ALPs locate, thus, converting apoALPs to holoALPs. Required with ZNT6 and ZNT7 for the activation of TNAP.
Domains: Cation_efflux (PF01545)

Associated metabolites:
Zinc

Gene Ontology:
Biological process: cobalt ion transport; cellular zinc ion homeostasis; regulation of proton transport; response to zinc ion
Cellular component: secretory granule membrane; nucleolus; apical plasma membrane; integral to plasma membrane; Golgi membrane
Component: membrane; cell part
Function: substrate-specific transmembrane transporter activity; ion transmembrane transporter activity; cation transmembrane transporter activity; transmembrane transporter activity; transporter activity
Molecular function: zinc ion transmembrane transporter activity; zinc ion binding
Process: transport; transmembrane transport; cation transport; ion transport; establishment of localization

References:
PMID 14702039, PMID 15489334, PMID 17974005, PMID 12975309, PMID 11904301, PMID 11937503, PMID 15276077, PMID 15994300, PMID 15525635